OptFlux repository model iLB1027: Pentose phosphate pathway
Organism: an organism that the file does not name
9 reactions and 13 genes.
The model file names no subsystems; reactions are grouped by the subsystem or pathway that their identifiers have in BiGG, VMH, KEGG or MetaCyc, so a group may be only a fragment of its pathway.

- ATP + alpha-D-Ribose 5-phosphate -> H+ + AMP + 5-Phospho-alpha-D-ribose 1-diphosphate in the cytoplasm. Ribose-phosphate diphosphokinase (EC 2.7.6.1), encoded by G_306897 or G_306242.
- D-Erythrose 4-phosphate + Dihydroxyacetone phosphate -> Sedoheptulose 1,7-bisphosphate in the chloroplast. Sedoheptulose 1,7-bisphosphate D-glyceraldehyde-3-phosphate-lyase (EC 4.1.2, 4.1.2.13), encoded by (G_307078 or G_304098) or G_309570.
- H2O + Sedoheptulose 1,7-bisphosphate -> Sedoheptulose 7-phosphate + Phosphate in the chloroplast. Sedoheptulose-bisphosphatase (EC 3.1.3.11, 3.1.3.37), encoded by G_Phatr_9124.
- D-Fructose 6-phosphate + D-Erythrose 4-phosphate <-> Sedoheptulose 7-phosphate + D-Glyceraldehyde 3-phosphate in the chloroplast. transaldolase (EC 2.2.1.2), encoded by G_305312 or G_304241.
- alpha-D-Ribose 5-phosphate <-> D-Ribulose 5-phosphate in the chloroplast. Ribose-5-phosphate isomerase (EC 5.3.1.6), encoded by G_304278.
- D-Ribulose 5-phosphate <-> D-Xylulose 5-phosphate in the chloroplast. D-Ribulose-5-Phosphate 3-Epimerase (EC 5.1.3.1), encoded by G_309003.
- D-Ribulose 5-phosphate <-> D-Xylulose 5-phosphate in the cytoplasm. D-Ribulose-5-Phosphate 3-Epimerase (EC 5.1.3.1), encoded by G_305909.
- H2O + D-Glucono-1,5-lactone 6-phosphate -> H+ + 6-Phospho-D-gluconate in the cytoplasm. 6-Phosphogluconolactonase (EC 3.1.1.31), encoded by G_300871.
- D-Fructose 6-phosphate + D-Erythrose 4-phosphate <-> D-Glyceraldehyde 3-phosphate + Sedoheptulose 7-phosphate in the cytoplasm. transaldolase (EC 2.2.1.2), encoded by G_304254.